Regulon: NagR regulon
Species: Shewanella loihica PV-4
Database: RegPrecise 3
Biological process: N-acetylglucosamine utilization
Effector: N-acetylglucosamine
Regulator family: LacI
Regulator locus tag: Shew_1111
Regulog: NagR - Shewanellaceae
Regulator type: Transcription factor
Regulation mode: repressor
Size: 8 genes in 5 operons
Method: comparative genomics reconstruction; positions are relative to the first gene's start codon

Regulated operons:
- omp_nag-trpX. Site: CATGACAGCGTTGTCATT at -76 (score 6.2). Genes: omp_nag (Shew_1112): N-acetylglucosamine-regulated TonB-dependent outer membrane receptor; trpX (Shew_1113): Tryptophan halogenase.
- sapC. Site: TATGACAACGCTGTCAAC at -374 (score 5.7). Genes: sapC (Shew_1114): Peptide transport system permease protein sapC (TC 3.A.1.5.5).
- nagP. Site: AATGACAGCGTTGTCTTT at -186 (score 6.1). Genes: nagP (Shew_1119): N-acetylglucosamine transporter, NagP.
- nagB. Site: AATGACAACGCTGTCATT at -119 (score 6.4). Genes: nagB (Shew_0815): Glucosamine-6-phosphate deaminase (EC 3.5.99.6).
- nagK-nagA-nagX. Site: AATGACAGCGTTGTCATT at -106 (score 6.4). Genes: nagK (Shew_1116): N-acetylglucosamine kinase of eukaryotic type (EC 2.7.1.59); nagA (Shew_1117): N-acetylglucosamine-6-phosphate deacetylase (EC 3.5.1.25); nagX (Shew_1118): N-acetylglucosamine related transporter, NagX.
